lucidin
Mus musculus, Comparative Toxicogenomics Database, MeSH C039315

Effects on cell and tissue processes:
- lucidin analog results in decreased cellular metabolic process, in Skin, Cell Line, Tumor (PMID 29970094)
